The Human Papillomavirus type 16 E5 Viroporin (HPV-E5) Family (TC 1.A.97)

Transporter Classification Database family. Class 1: Channels/Pores; subclass 1.A: α-Type Channels.

High-risk human papillomavirus type 16 (HPV16) is the primary causative agent of cervical cancer. Cellular transformation is mediated directly by the expression of viral oncogenes,one of which, E5, subverts cellular proliferation and immune recognition processes. HPV16 E5 is an oligomeric channel-forming protein, placing it within the virus-encoded 'viroporin' family (Wetherill et al. 2012). E5 forms oligomeric assemblies of a defined luminal diameter and stoichiometry in membranous environments, and such channels mediate H+ transport and fluorescent dye release from liposomes. Hexameric E5 channel stoichiometry was suggested by native PAGE studies. A specific small-molecule E5 inhibitor, capable of both abrogating channel activity in vitro and reducing E5-mediated effects on cell signaling pathways was identified (Wetherill et al. 2012).